Candidate Homo sapiens genes, from OCR of the figure and alias matching: CCL20, TLR2, TLR6, TLR9, PDC

Caption: Engagement between the gut immune system and a probiotic (exemplified by Bifidobacterium longum subsp. longum 35624) leads to a regulatory T-cell response. 1. Rather than initiating an inflammatory response via the nuclear factor-kappa B (NF-κB) pathway, B. longum subsp. longum 35624 engages with dendritic cells (DCs) through toll-like receptors (TLR) 2 and 6. 2. This does not lead to the release of inflammatory cytokines such as TNF-α and IL-12 which would typify engagement with a pathogen. 3. Instead, engagement with B. longum subsp. infantis 35624 leads to the secretion of the anti-inflammatory cytokines IL-10 and TGF-β and the stimulation of regulatory T-cells. 4. Engagement of B. longum subsp. infantis 35624 via TLR-9 also stimulates IL-10 secretion and regulatory T-cell proliferation. CCL-20, chemokine (C-C motif) ligand 20; CLR, C-type lectin receptors; DC-SIGN, dendritic cell-specific intercellular adhesion molecule-3-grabbing non-integrin; MDC, myeloid-derived dendritic cells; PDC, plasmacytoid dendritic cells. Modified from Konieczna et al with permission.
Paper: Pharmabiotic Manipulation of the Microbiota in Gastrointestinal Disorders: A Clinical Perspective. Fanny Giron, et al. J Neurogastroenterol Motil. 2018 Jul;24(3):355-366. PMC6034666, F2
Pathway figure: Engagement between the gut immune system and a probiotic (exemplified by Bifidobacterium longum subsp
